Pathway figure: CXCL16/CXCR6 interaction promotes endometrial decidualization via PI3K-PDK1-AKT-Cyclin D1 pathway
Paper: CXCL16/CXCR6 interaction promotes endometrial decidualization via the PI3K/AKT pathway. Jie Mei, et al. Reproduction. 2019 Mar;157(3):273-282. PMC6365678, F7
Text mining of the figure suggests these Homo sapiens genes: CXCL16, CXCR6, TRO, IGFBP1, PRL, CCND1

Caption: CXCL16/CXCR6 interaction promotes endometrial decidualization via PI3K-PDK1-AKT-Cyclin D1 pathway. The trophoblast-derived CXCL16 interacts with CXCR6 in ESCs, and thus, induces the decidualization of ESCs by activating the PI3K/PDK/AKT/Cyclin D1 signalling pathway. Furthermore, the decidualised ESCs (DSCs) autocrine CXCL16 and steroid hormones (such as oestrogen and progesterone) have positive feedback on DSCs and further improve decidualization during pregnancy.
